Text mining of the figure suggests these Homo sapiens genes: ROR2, TAB2, RHOA, TRAF6, LRP6, LRP5, NLK, CTNNB1, MTOR, ATF2

Caption: Schematic representation of cross-communication of non-canonical Wnt signalling pathways observed in bone cells. (a) Non-canonical Wnt signalling inhibits the RANK-RANKL signalling pathway through the inhibition of the formation of the TRAF6-TAB2-TAK1 complex by sequestering TAK1 to the Wnt-induced TAB2-TAK1-NLK complex. This complex activates NLK kinase, which inhibits the TCF/LEF protein family through phosphorylation. (b) The non-canonical Wnt signalling pathway interacts with mTOR in osteoblasts through two mechanisms. mTORC1 complex is activated through LRP6/Fzd-PI3K-AKT pathway and results in increased activity of S6 kinase 1 (S6K1) and increased protein synthesis. On the other hand, mTORC2 activation is mediated through Rho-family small GTPase RAC1 and leads to the activation of AKT and other signal transduction pathways, which results in changes in glucose and lipid energy metabolism, cell survival and cytoskeleton reorganisation. Both processes are required for adequate cell growth and proliferation. (c) The Hippo signalling pathway is activated through cell–cell attachment and cell adhesion. When active, it activates MST1/2 kinases and LATS1/2 kinases, which inhibit YAP/TAZ activity by inducing its proteosomal degradation. Non-canonical Wnt signalling through ROR2/Gα12/13 G protein/RhoA kinase inhibits YAP/TAZ inhibitor LATS1/2. This releases YAP/TAZ from degradation and enables it to translocate to the nucleus, where it forms complexes with different transcription factors, such as TEAD or β-catenin, to regulate transcription of downstream genes. YAP/TAZ also interacts with the canonical Wnt signalling pathway by blocking the degradosome function and promoting β-catenin cytoplasmic release. (d) MAPK signalling pathways involve the activation of small GTPases RAS and a cascade of sequentially activated kinases that lead to the activation of ERK1/2, JNK and p38 MAPKs. Activation of canonical Wnt signalling and inhibition of degradosome not only leads to the release of β-catenin but also stabilises RAS and thus activates the MAPK cascade. At the same time, p38 promotes Wnt/β-catenin signalling through the inhibition of the destruction complex. Not enough information is known to reliably construct the interactions of the non-canonical Wnt with MAPK signalling pathway in bone cells.
Paper: Roles of Non-Canonical Wnt Signalling Pathways in Bone Biology. Jasna Lojk, et al. Int J Mol Sci. 2021 Oct;22(19):10840. PMC8509327, SF3
Pathway figure: Non-Canonical Wnt Signalling Pathways in Bone Biology
